Left side:
- hexacosenoyl-CoA [C26:1-CoA(4−)]: CHEBI:74161; formula C47H80N7O17P3S, charge -4; SMILES *C(=O)SCCNC(=O)CCNC(=O)[C@H](O)C(C)(C)COP(=O)([O-])OP(=O)([O-])OC[C@H]1O[C@@H](n2cnc3c(N)ncnc32)[C@H](O)[C@@H]1OP(=O)([O-])[O-]
- sphinganine [sphinganine(1+)]: CHEBI:57817; formula C18H40NO2, charge 1; SMILES CCCCCCCCCCCCCCC[C@@H](O)[C@@H]([NH3+])CO
Right side:
- N-hexacosenoylsphinganine [C26:1-sphinganine]: CHEBI:74162; formula C44H87NO3, charge 0; SMILES *C(=O)N[C@@H](CO)[C@H](O)CCCCCCCCCCCCCCC
- CoA [coenzyme A(4−)]: CHEBI:57287; formula C21H32N7O16P3S, charge -4; SMILES CC(C)(COP(=O)([O-])OP(=O)([O-])OC[C@H]1O[C@@H](n2cnc3c(N)ncnc32)[C@H](O)[C@@H]1OP(=O)([O-])[O-])[C@@H](O)C(=O)NCCC(=O)NCCS
- H(+) [hydron]: CHEBI:15378; formula H, charge 1; SMILES [H+]
Reaction SMILES (left to right): *C(=O)SCCNC(=O)CCNC(=O)[C@H](O)C(C)(C)COP(=O)([O-])OP(=O)([O-])OC[C@H]1O[C@@H](N2C=NC3=C2N=CN=C3N)[C@H](O)[C@@H]1OP(=O)([O-])[O-].CCCCCCCCCCCCCCC[C@@H](O)[C@@H]([NH3+])CO>>*C(=O)N[C@@H](CO)[C@H](O)CCCCCCCCCCCCCCC.CC(C)(COP(=O)([O-])OP(=O)([O-])OC[C@H]1O[C@@H](N2C=NC3=C2N=CN=C3N)[C@H](O)[C@@H]1OP(=O)([O-])[O-])[C@@H](O)C(=O)NCCC(=O)NCCS.[H+]
Status: approved, chemically balanced.

Enzymes curated in Swiss-Prot (3 proteins, 3 organisms):
- Homo sapiens (Human): CERS2, Ceramide synthase 2 (Q96G23; physiological direction left-to-right; experimental; PMID:18165233)
- Bos taurus (Bovine): CERS2, Ceramide synthase 2 (Q3ZBF8; physiological direction left-to-right; by similarity)
- Mus musculus (Mouse): Cers2, Ceramide synthase 2 (Q924Z4; physiological direction left-to-right; by similarity)

Literature: PMID:18165233

These participants make up RHEA:36719: hexacosenoyl-CoA + sphinganine = N-hexacosenoylsphinganine + CoA + H(+)
Specific form of: sphinganine + a fatty acyl-CoA = an N-acylsphinganine + CoA + H(+) (RHEA:34735)
General form of 1 reaction(s):
- (17Z)-hexacosenoyl-CoA + sphinganine = N-[(17Z)-hexacosenoyl]dihydrosphingosine + CoA + H(+) (RHEA:36671)
